An enzyme

Reaction
  L-5-carboxymethylhydantoin + H2O = N-carbamoyl-L-aspartate

Reactions in KEGG
  L-5-Carboxymethylhydantoin + H2O <=> N-Carbamoyl-L-aspartate (R02284)

Substrates
  L-5-carboxymethylhydantoin; H2O

Products
  N-carbamoyl-L-aspartate

Name of this enzyme: carboxymethylhydantoinase
EC 3.5.2.4
Class: Hydrolases > Acting on carbon-nitrogen bonds, other than peptide bonds > In cyclic amides
Systematic name: L-5-carboxymethylhydantoin amidohydrolase
Also called: hydantoin hydrolase

History
  EC 3.5.2.4 created 1961

References
  LIEBERMAN I and KORNBERG A. Enzymatic synthesis and breakdown of a pyrimidine, orotic acid. I. Dihydroortic acid, ureidosuccinic acid, and 5-carboxymethylhydantoin. J Biol Chem 207:911-24 (1954) PMID:13163076
